EC 1.1.1.400: 2-methyl-1,2-propanediol dehydrogenase (BRENDA)
Reaction: 2-methylpropane-1,2-diol + NAD+ = 2-hydroxy-2-methylpropanal + NADH + H+
Class: Oxidoreductases > Acting on the CH-OH group of donors > With NAD+ or NADP+ as acceptor
Synonyms: 2-M1,2-PD dehydrogenase, mpdB
MetaCyc pathways: 2-methylpropene degradation; methyl tert-butyl ether degradation

Kottegoda, S.; Waligora, E.; Hyman, M. Metabolism of 2-methylpropene (isobutylene) by the aerobic bacterium Mycobacterium sp. strain ELW1 (2015), Appl. Environ. Microbiol., 81, 1966-1976.
Organisms: Mycobacterium sp., Mycobacterium sp. ELW1
Natural substrates and products: 2-methylpropane-1,2-diol + NAD+ -> 2-hydroxy-2-methylpropanal + NADH + H+ [Mycobacterium sp., Mycobacterium sp. ELW1]
Cofactors: NAD+ [Mycobacterium sp.]
Inhibitors (-): 1-octyne [Mycobacterium sp.]
Source tissue: culture condition:2-methylpropene-grown cell [Mycobacterium sp.]

Lopes Ferreira, N.; Labbe, D.; Monot, F.; Fayolle-Guichard, F.; Greer, C.W. Genes involved in the methyl tert-butyl ether (MTBE) metabolic pathway of Mycobacterium austroafricanum IFP 2012 (2006), Microbiology, 152, 1361-1374.
Organisms: Mycolicibacterium austroafricanum, Mycolicibacterium austroafricanum IFP 2012
Natural substrates and products: 2-methylpropane-1,2-diol + electron acceptor -> 2-hydroxy-2-methylpropanal + reduced electron acceptor [Mycolicibacterium austroafricanum, Mycolicibacterium austroafricanum IFP 2012]
Cofactors: NAD+ [Mycolicibacterium austroafricanum]
Subunits: x * 64000, SDS-PAGE [Mycolicibacterium austroafricanum]
Molecular weight: 64000 Da (x * 64000, SDS-PAGE) [Mycolicibacterium austroafricanum]
Names used: 2-M1,2-PD dehydrogenase [Mycolicibacterium austroafricanum]; mpdB [Mycolicibacterium austroafricanum]